MNXR95862: 3-Aminopropanoate 2-oxoglutarate aminotransferase

Reaction: 2-oxoglutarate (MNXM1368744) + beta-alanine (MNXM144) = 3-oxopropanoate (MNXM1368841) + L-glutamate (MNXM741173)
Mass and charge balanced.
Compounds:
- 2-oxoglutarate (MNXM1368744; chebi:16810), C5H4O5, charge -2, SMILES O=C([O-])CCC(=O)C(=O)[O-]
- beta-alanine (MNXM144; chebi:57966), C3H7NO2, charge 0, SMILES [NH3+]CCC(=O)[O-]
- 3-oxopropanoate (MNXM1368841; chebi:33190), C3H3O3, charge -1, SMILES O=CCC(=O)[O-]
- L-glutamate (MNXM741173; chebi:29985), C5H8NO4, charge -1, SMILES [NH3+][C@@H](CCC(=O)[O-])C(=O)[O-]
EC numbers: 2.6.1.120 (beta-alanine--2-oxoglutarate transaminase); 2.6.1.19 (4-aminobutyrate--2-oxoglutarate transaminase); 2.6.1.55 (taurine--2-oxoglutarate transaminase)

The same reaction in each source database:
- BiGG 3A2OA (3-Aminopropanoate 2-oxoglutarate aminotransferase): L-Glutamate + Malonate semialdehyde = 2-Oxoglutarate + Beta-Alanine
- BiGG APAT2rm (3-Aminopropanoate:2-oxoglutarate aminotransferase (m)): L-Glutamate + Malonate semialdehyde = 2-Oxoglutarate + Beta-Alanine
- KEGG R00908 (beta-alanine:2-oxoglutarate aminotransferase): beta-Alanine + 2-Oxoglutarate <=> 3-Oxopropanoate + L-Glutamate
- MetaCyc RXN-2901: beta-alanine + 2-oxoglutarate <=> 3-oxopropanoate + L-glutamate
- Rhea 30699: beta-alanine + 2-oxoglutarate = 3-oxopropanoate + L-glutamate
- SABIO-RK 1228: 2-Oxoglutarate + beta-Alanine = L-Glutamate + 3-Oxopropanoate
- ModelSEED rxn00657 (beta-alanine:2-oxoglutarate aminotransferase; 3-Aminopropanoate:2-oxoglutarate aminotransferase; R00908): 2-Oxoglutarate + beta-Alanine = L-Glutamate + 3-Oxopropanoate
- ModelSEED rxn23816 (RXN-2901.m; 3-Aminopropanoate:2-oxoglutarate aminotransferase; beta-alanine:2-oxoglutarate aminotransferase): 2-Oxoglutarate + beta-Alanine = L-Glutamate + 3-Oxopropanoate
- ModelSEED rxn28267 (RXN-2901.d; 3-Aminopropanoate:2-oxoglutarate aminotransferase; beta-alanine:2-oxoglutarate aminotransferase): 2-Oxoglutarate + beta-Alanine = L-Glutamate + 3-Oxopropanoate
- VMH AMAMTi: L-glutamate + 3-oxopropanoate => 2-Oxoglutarate + beta-alanine
- VMH APAT2rm: 2-Oxoglutarate + beta-alanine => L-glutamate + 3-oxopropanoate
